One subsystem of González-Domenech2012_MetabolicNetwork_iCG238 (BioModels MODEL1110130000), a genome-scale metabolic model of Blattabacterium cuenoti: 1 reaction.

1. L-alanine reversible transport via proton symport
   L-Alanine_C3H7NO2 [extraorganism] + H+_H [extraorganism] <-> L-Alanine_C3H7NO2 [cytosol] + H+_H [cytosol]

Subsystem: Putative Transporters